Caption: The activated methyl cycle, biosynthesis of AI-2, and directly coupled metabolic pathways in gram-positive bacteria. AI-2 is produced from SAM, which is essential for a large number of methylation processes and is used for polyamine synthesis, in three enzymatic steps. During various methyltransferase reactions, SAM is converted to SAH. SAH is detoxified by the Pfs enzyme to yield adenine and SRH. LuxS then catalyzes the conversion of SRH, yielding DPD and homocysteine. DPD undergoes spontaneous rearrangements to form AI-2. Homocysteine is used to recycle methionine. Methionine synthase is required by all organisms to ensure the regeneration of the methyl group of SAM. Most gram-positive bacteria contain a cobalamin-independent methionine synthase, MetE, and a YxjH enzyme, which is suggested to be an alternative cobalamin-independent methionine synthase that is mainly involved in the SAM recycling pathway. Methionine is then converted to SAM in a reaction catalyzed by SAM synthetase (MetK). Homocysteine can also be synthesized de novo from oxaloacetate in seven steps as part of the aspartate family. Notably, some organisms, such as L. plantarum and L. salivarius, can synthesize homocysteine from cysteine by direct sulfhydrylation involving the CysK enzyme. Homocysteine can also be converted to cysteine via the reverse transsulfuration pathway. The enzymes cystathionine β-lyase and cystathionine γ-synthase (encoded by metI and metC homologues) require pyridoxal-phosphate as cofactor. These complex branching pathways are coordinated by a variety of regulatory mechanisms, including multivalent feedback inhibition of enzyme activity by more than one end product, “metabolite-sensing” controllers of gene expression such as riboswitches and amino-acid-specific T boxes, and regulatory proteins. Moreover, the scheme presented here is simplified. For example, some gram-positive organisms can use alternative organic and inorganic sulfur sources, and some bacteria use O-succinylhomoserine instead of O-acetylhomoserine in the MetB-catalyzed reaction. Additionally, not all gram-positive bacteria contain the complete set of pathways. The common gene names for B. subtilis and E. coli are used. The pathway was constructed based on previously described data (, ), the KEGG PATHWAY website (http://www.genome.jp/kegg/pathway/map/map00271.html), and the LacplantCyc pathway genome database (). TCA, tricarboxylic acid; MTA, methylthioadenosine; MTR, methylthioribose; THF, tetrahydrofolate; THPG, tetrahydropteroyltriglutamate; dcSAM, decarboxylated SAM.
Paper: Functional Analysis of luxS in the Probiotic Strain Lactobacillus rhamnosus GG Reveals a Central Metabolic Role Important for Growth and Biofilm Formation . Sarah Lebeer, et al. J Bacteriol. 2007 Feb;189(3):860-871. PMC1797292, F1
Pathway figure: The activated methyl cycle, biosynthesis of AI-2, and directly coupled metabolic pathways in gram-positive bacteria
